Transport reactions in Homo sapiens (part 4 of 4)
Subsystem of Bordbar2011_MultiTissueType_MetabolicNetwork (BioModels MODEL1111070003), a genome-scale metabolic model of Homo sapiens. It holds 582 reactions.

reaction | equation | compartment | EC | gene rule | PMID
H_HCO3_NAtb: bicarbonate transport (Na/HCO3 cotransport), blood | Bicarbonate [blood] + Sodium [blood] <-> Bicarbonate [hepatocyte_cytosol] + Sodium [hepatocyte_cytosol] | several | - | - | -
M_HCO3_NAtb: bicarbonate transport (Na/HCO3 cotransport), blood | Bicarbonate [blood] + Sodium [blood] <-> Bicarbonate [myocyte_cytosol] + Sodium [myocyte_cytosol] | several | - | - | -
T_HDCAtbe: hexadecanoate (C16:0) transport | hexadecanoate (n-C16:0) [extrasystem] -> hexadecanoate (n-C16:0) [blood] | several | - | - | -
T_HDCEA7tbe: hexadecenoate (C16:1, n-7) transport | "hexadecenoate (C16:1, n-7)" [extrasystem] -> "hexadecenoate (C16:1, n-7)" [blood] | several | - | - | -
T_HDCEA9tbe: hexadecenoate (C16:1, n-9) transport | "hexadecenoate (C16:1, n-9)" [extrasystem] -> "hexadecenoate (C16:1, n-9)" [blood] | several | - | - | -
T_HISt4be: L-histidine transport in via sodium symport, blood | L-Histidine [extrasystem] + Sodium [extrasystem] <-> L-Histidine [blood] + Sodium [blood] | several | - | - | -
A_HISt4b: L-histidine transport in via sodium symport, blood | L-Histidine [blood] + Sodium [blood] <-> L-Histidine [adipocyte_cytosol] + Sodium [adipocyte_cytosol] | several | - | - | -
H_HISt4b: L-histidine transport in via sodium symport, blood | L-Histidine [blood] + Sodium [blood] <-> L-Histidine [hepatocyte_cytosol] + Sodium [hepatocyte_cytosol] | several | - | - | -
M_HISt4b: L-histidine transport in via sodium symport, blood | L-Histidine [blood] + Sodium [blood] <-> L-Histidine [myocyte_cytosol] + Sodium [myocyte_cytosol] | several | - | - | -
T_HPDCAtbe: fatty acid transport via diffusion, blood | heptadecanoate (C17:0) [extrasystem] -> heptadecanoate (C17:0) [blood] | several | - | - | -
A_HPDCAtb: fatty acid transport via diffusion, blood | heptadecanoate (C17:0) [blood] <-> heptadecanoate (C17:0) [adipocyte_cytosol] | several | - | - | -
H_HPDCAtb: fatty acid transport via diffusion, blood | heptadecanoate (C17:0) [blood] <-> heptadecanoate (C17:0) [hepatocyte_cytosol] | several | - | - | -
M_HPDCAtb: fatty acid transport via diffusion, blood | heptadecanoate (C17:0) [blood] -> heptadecanoate (C17:0) [myocyte_cytosol] | several | - | - | -
T_HPDCEA8tbe: heptadecenoate (C17:1, n-8) transport | "heptadecenoate (C17:1, n-8)" [extrasystem] -> "heptadecenoate (C17:1, n-8)" [blood] | several | - | - | -
T_LEUtbe: L-leucine transport via diffusion, blood | L-Leucine [blood] <-> L-Leucine [extrasystem] | several | - | - | -
T_LYStbe: L-lysine transport via diffusion, blood | L-Lysine [blood] <-> L-Lysine [extrasystem] | several | - | - | -
T_METt4be: L-methionine transport in via sodium symport, blood | L-Methionine [extrasystem] + Sodium [extrasystem] <-> L-Methionine [blood] + Sodium [blood] | several | - | - | -
A_METt4rb: L-methionine transport in via sodium symport, blood | L-Methionine [blood] + Sodium [blood] <-> L-Methionine [adipocyte_cytosol] + Sodium [adipocyte_cytosol] | several | - | - | -
H_METt4rb: L-methionine transport in via sodium symport, blood | L-Methionine [blood] + Sodium [blood] <-> L-Methionine [hepatocyte_cytosol] + Sodium [hepatocyte_cytosol] | several | - | - | -
M_METt4rb: L-methionine transport in via sodium symport, blood | L-Methionine [blood] + Sodium [blood] <-> L-Methionine [myocyte_cytosol] + Sodium [myocyte_cytosol] | several | - | - | -
T_NAt7be: sodium transport in/out via proton antiport (one H+), blood | H+ [blood] + Sodium [extrasystem] <-> Sodium [blood] + H+ [extrasystem] | several | - | - | -
T_NH4tbe: ammonium transport via diffusion | Ammonium [blood] <-> Ammonium [extrasystem] | several | - | - | -
T_O2tbe: O2 transport in via diffusion | O2 [extrasystem] -> O2 [blood] | several | - | - | -
T_OCDCAtbe: Octadecanoate (n-C18:0) transport in via uniport | octadecanoate (n-C18:0) [extrasystem] -> octadecanoate (n-C18:0) [blood] | several | - | - | -
T_OCDCEA5tbe: octadecenoate (C18:1, n-5) transport | "octadecenoate (C18:1, n-5)" [extrasystem] -> "octadecenoate (C18:1, n-5)" [blood] | several | - | - | -
T_OCDCEA7tbe: octadecenoate (C18:1, n-7) transport | "octadecenoate (C18:1, n-7)" [extrasystem] -> "octadecenoate (C18:1, n-7)" [blood] | several | - | - | -
T_OCDCEA9tbe: octadecenoate (C18:1, n-9)transport | "octadecenoate (C18:1, n-9)" [extrasystem] -> "octadecenoate (C18:1, n-9)" [blood] | several | - | - | -
T_OCDCTRA3tbe: Octadecatrienoate (C18:3, n-3) transport | "octadecatrienoate (C18:3, n-3)" [extrasystem] -> "octadecatrienoate (C18:3, n-3)" [blood] | several | - | - | -
A_OCDCTRA3tb: Octadecatrienoate (C18:3, n-3) transport | "octadecatrienoate (C18:3, n-3)" [blood] <-> "octadecatrienoate (C18:3, n-3)" [adipocyte_cytosol] | several | - | - | -
H_OCDCTRA3tb: Octadecatrienoate (C18:3, n-3) transport | "octadecatrienoate (C18:3, n-3)" [blood] <-> "octadecatrienoate (C18:3, n-3)" [hepatocyte_cytosol] | several | - | - | -
M_OCDCTRA3tb: Octadecatrienoate (C18:3, n-3) transport | "octadecatrienoate (C18:3, n-3)" [blood] <-> "octadecatrienoate (C18:3, n-3)" [myocyte_cytosol] | several | - | - | -
T_OCDCTRA6tbe: Octadecatrienoate (C18:3, n-6) transport | "octadecatrienoate (C18:3, n-6)" [extrasystem] -> "octadecatrienoate (C18:3, n-6)" [blood] | several | - | - | -
H_OCDCTRA6tb: Octadecatrienoate (C18:3, n-6) transport | "octadecatrienoate (C18:3, n-6)" [blood] <-> "octadecatrienoate (C18:3, n-6)" [hepatocyte_cytosol] | several | - | - | -
T_OCDDEA6tbe: Octadecadienoate (C18:2, n-6) transport | "octadecadienoate (C18:2, n-6)" [extrasystem] -> "octadecadienoate (C18:2, n-6)" [blood] | several | - | - | -
A_OCDDEA6tb: Octadecadienoate (C18:2, n-6) transport | "octadecadienoate (C18:2, n-6)" [blood] <-> "octadecadienoate (C18:2, n-6)" [adipocyte_cytosol] | several | - | - | -
H_OCDDEA6tb: Octadecadienoate (C18:2, n-6) transport | "octadecadienoate (C18:2, n-6)" [blood] <-> "octadecadienoate (C18:2, n-6)" [hepatocyte_cytosol] | several | - | - | -
M_OCDDEA6tb: Octadecadienoate (C18:2, n-6) transport | "octadecadienoate (C18:2, n-6)" [blood] <-> "octadecadienoate (C18:2, n-6)" [myocyte_cytosol] | several | - | - | -
T_ORNLtbe: ornithine transport via diffusion, blood | L-Ornithine [blood] <-> L-Ornithine [extrasystem] | several | - | - | -
T_PHEMEtbe: heme transport, blood | Protoheme [extrasystem] -> Protoheme [blood] | several | - | - | -
T_PIt6be: phosphate transport in/out via proton symporter | H+ [extrasystem] + Phosphate [extrasystem] <-> H+ [blood] + Phosphate [blood] | several | - | - | -
T_PNTOt4be: Pantothenate sodium symporter, blood | Sodium [extrasystem] + (R)-Pantothenate [extrasystem] <-> Sodium [blood] + (R)-Pantothenate [blood] | several | - | - | -
A_PNTOt4b: Pantothenate sodium symporter, blood | Sodium [blood] + (R)-Pantothenate [blood] -> Sodium [adipocyte_cytosol] + (R)-Pantothenate [adipocyte_cytosol] | several | - | - | -
H_PNTOt4b: Pantothenate sodium symporter, blood | Sodium [blood] + (R)-Pantothenate [blood] -> Sodium [hepatocyte_cytosol] + (R)-Pantothenate [hepatocyte_cytosol] | several | - | - | -
M_PNTOt4b: Pantothenate sodium symporter, blood | Sodium [blood] + (R)-Pantothenate [blood] -> Sodium [myocyte_cytosol] + (R)-Pantothenate [myocyte_cytosol] | several | - | - | -
T_PTDCAtbe: fatty acid transport via diffusion | pentadecanoate (C15:0) [extrasystem] -> pentadecanoate (C15:0) [blood] | several | - | - | -
A_PTDCAtb: fatty acid transport via diffusion | pentadecanoate (C15:0) [blood] <-> pentadecanoate (C15:0) [adipocyte_cytosol] | several | - | - | -
H_PTDCAtb: fatty acid transport via diffusion | pentadecanoate (C15:0) [blood] -> pentadecanoate (C15:0) [hepatocyte_cytosol] | several | - | - | -
M_PTDCAtb: fatty acid transport via diffusion | pentadecanoate (C15:0) [blood] -> pentadecanoate (C15:0) [myocyte_cytosol] | several | - | - | -
T_PYRt2be: pyruvate reversible transport via proton symport, blood | H+ [extrasystem] + Pyruvate [extrasystem] <-> H+ [blood] + Pyruvate [blood] | several | - | - | -
H_PYRt2b: pyruvate reversible transport via proton symport, blood | H+ [blood] + Pyruvate [blood] -> H+ [hepatocyte_cytosol] + Pyruvate [hepatocyte_cytosol] | several | - | - | -
M_PYRt2b: pyruvate reversible transport via proton symport, blood | H+ [blood] + Pyruvate [blood] -> H+ [myocyte_cytosol] + Pyruvate [myocyte_cytosol] | several | - | - | -
M_PYRtim: pyruvate transport, mitochondrial | H+ [myocyte_cytosol] + Pyruvate [myocyte_cytosol] -> H+ [myocyte_mitochondrion] + Pyruvate [myocyte_mitochondrion] | several | - | - | -
T_SO3t2be: sulfate sodium symport, blood | Sodium [extrasystem] + Sulfite [extrasystem] <-> Sodium [blood] + Sulfite [blood] | several | - | - | -
A_SO3t2b: sulfate sodium symport, blood | Sodium [blood] + Sulfite [blood] <-> Sodium [adipocyte_cytosol] + Sulfite [adipocyte_cytosol] | several | - | - | -
T_TRPtbe: L-tryptophan transport, blood | L-Tryptophan [blood] <-> L-Tryptophan [extrasystem] | several | - | - | -
T_TTDCAtbe: Tetradecanoate (n-C14:0) transport in via uniport | tetradecanoate (C14:0) [extrasystem] -> tetradecanoate (C14:0) [blood] | several | - | - | -
T_TTDCEA5tbe: tetradecenoate (C14:1, n-5) transport | "tetradecenoate (C14:1, n-5)" [extrasystem] -> "tetradecenoate (C14:1, n-5)" [blood] | several | - | - | -
T_TTDCEA7tbe: tetradecenoate (C14:1, n-7) transport | "tetradecenoate (C14:1, n-7)" [extrasystem] -> "tetradecenoate (C14:1, n-7)" [blood] | several | - | - | -
T_TYRtbe: L-tyrosine transport | L-Tyrosine [blood] <-> L-Tyrosine [extrasystem] | several | - | - | -
T_UREAtbe: Urea transport via facilitate diffusion, blood | Urea [blood] -> Urea [extrasystem] | several | - | - | -
A_CITMALtm: citrate transport, mitochondrial | Citrate [adipocyte_cytosol] + H+ [adipocyte_cytosol] + L-Malate [adipocyte_mitochondrion] <-> Citrate [adipocyte_mitochondrion] + H+ [adipocyte_mitochondrion] + L-Malate [adipocyte_cytosol] | several | - | - | -
A_MALAKGtm: malate-alphaketoglutarate transporter | 2-Oxoglutarate [adipocyte_mitochondrion] + L-Malate [adipocyte_cytosol] <-> 2-Oxoglutarate [adipocyte_cytosol] + L-Malate [adipocyte_mitochondrion] | several | - | - | -
A_MALOAtm: malate oxaloacetate shuttle, mitochondrial | L-Malate [adipocyte_mitochondrion] + Oxaloacetate [adipocyte_cytosol] <-> L-Malate [adipocyte_cytosol] + Oxaloacetate [adipocyte_mitochondrion] | several | - | - | -
A_MALtm: malate transport, mitochondrial | L-Malate [adipocyte_cytosol] + Phosphate [adipocyte_mitochondrion] <-> L-Malate [adipocyte_mitochondrion] + Phosphate [adipocyte_cytosol] | several | - | - | -
A_CRNDS9tm: docosenoyl carnitine transport (C22:1Crn, n9) | L-Carnitine [adipocyte_mitochondrion] + "docosenoyl carnitine (C22:1Crn, n-9)" [adipocyte_cytosol] <-> L-Carnitine [adipocyte_cytosol] + "docosenoyl carnitine (C22:1Crn, n-9)" [adipocyte_mitochondrion] | several | - | - | -
A_CRNDSH3tm: docosahexaenoyl carnitine transport (C22:6Crn, n3) | L-Carnitine [adipocyte_mitochondrion] + "docosahexaenoyl carnitine (C22:6Crn, n-3)" [adipocyte_cytosol] <-> L-Carnitine [adipocyte_cytosol] + "docosahexaenoyl carnitine (C22:6Crn, n-3)" [adipocyte_mitochondrion] | several | - | - | -
A_CRNDSP3tm: docosapentaenoyl carnitine transport (C22:5Crn, n3) | L-Carnitine [adipocyte_mitochondrion] + "docosapentaenoyl carnitine (C22:5Crn, n-3)" [adipocyte_cytosol] <-> L-Carnitine [adipocyte_cytosol] + "docosapentaenoyl carnitine (C22:5Crn, n-3)" [adipocyte_mitochondrion] | several | - | - | -
A_CRNDTtm: dodecanoyl carnitine transport (C12:0Crn) | L-Carnitine [adipocyte_mitochondrion] + dodecanoylcarnitine (C12:0Crn) [adipocyte_cytosol] <-> L-Carnitine [adipocyte_cytosol] + dodecanoylcarnitine (C12:0Crn) [adipocyte_mitochondrion] | several | - | - | -
A_CRNES11tm: eicosenoyl carnitine transport (C20:1Crn, n11) | L-Carnitine [adipocyte_mitochondrion] + "eicosenoyl carnitine (C20:1Crn, n-11)" [adipocyte_cytosol] <-> L-Carnitine [adipocyte_cytosol] + "eicosenoyl carnitine (C20:1Crn, n-11)" [adipocyte_mitochondrion] | several | - | - | -
A_CRNES9tm: eicosenoyl carnitine transport (C20:1Crn, n9) | L-Carnitine [adipocyte_mitochondrion] + "eicosenoyl carnitine (C20:1Crn, n9)" [adipocyte_cytosol] <-> L-Carnitine [adipocyte_cytosol] + "eicosenoyl carnitine (C20:1Crn, n9)" [adipocyte_mitochondrion] | several | - | - | -
A_CRNESD6tm: eicosadienoyl carnitine transport (C20:2Crn, n6) | L-Carnitine [adipocyte_mitochondrion] + "eicosadienoyl carnitine (C20:2Crn, n-6)" [adipocyte_cytosol] <-> L-Carnitine [adipocyte_cytosol] + "eicosadienoyl carnitine (C20:2Crn, n-6)" [adipocyte_mitochondrion] | several | - | - | -
A_CRNESR6tm: eicosatetraenoyl carnitine transport (C20:4Crn, n6) | L-Carnitine [adipocyte_mitochondrion] + "eicosatetraenoyl carnitine (C20:4Crn, n-6)" [adipocyte_cytosol] <-> L-Carnitine [adipocyte_cytosol] + "eicosatetraenoyl carnitine (C20:4Crn, n-6)" [adipocyte_mitochondrion] | several | - | - | -
A_CRNEST6tm: eicosatrienoyl carnitine transport (C20:3Crn, n6) | L-Carnitine [adipocyte_mitochondrion] + "eicosatrienoyl carnitine (C20:3Crn, n-6)" [adipocyte_cytosol] <-> L-Carnitine [adipocyte_cytosol] + "eicosatrienoyl carnitine (C20:3Crn, n-6)" [adipocyte_mitochondrion] | several | - | - | -
A_CRNETtm: eicosanoyl carnitine transport (C20:0Crn) | L-Carnitine [adipocyte_mitochondrion] + "eicosanoylcarnitine, C20:0crn" [adipocyte_cytosol] <-> L-Carnitine [adipocyte_cytosol] + "eicosanoylcarnitine, C20:0crn" [adipocyte_mitochondrion] | several | - | - | -
A_CRNHD7tm: hexadecenoyl carnitine transprot (C16:1Crn, n7) | L-Carnitine [adipocyte_mitochondrion] + "hexadecenoyl carnitine (C16:1Crn, n-7)" [adipocyte_cytosol] <-> L-Carnitine [adipocyte_cytosol] + "hexadecenoyl carnitine (C16:1Crn, n-7)" [adipocyte_mitochondrion] | several | - | - | -
A_CRNHD9tm: hexadecenoyl carnitinetransport (C16:1Crn, n9) | L-Carnitine [adipocyte_mitochondrion] + "hexadecenoyl carnitine (C16:1Crn, n-9)" [adipocyte_cytosol] <-> L-Carnitine [adipocyte_cytosol] + "hexadecenoyl carnitine (C16:1Crn, n-9)" [adipocyte_mitochondrion] | several | - | - | -
A_CRNOD5tm: octadecenoyl carnitine transport (C18:1Crn, n5) | L-Carnitine [adipocyte_mitochondrion] + "octadecenoyl carnitine (C18:1Crn, n5)" [adipocyte_cytosol] <-> L-Carnitine [adipocyte_cytosol] + "octadecenoyl carnitine (C18:1Crn, n5)" [adipocyte_mitochondrion] | several | - | - | -
A_CRNOD7tm: octadecenoyl carnitine transferase (C18:1Crn, n7) | L-Carnitine [adipocyte_mitochondrion] + "octadecenoyl carnitine (C18:1Crn, n7)" [adipocyte_cytosol] <-> L-Carnitine [adipocyte_cytosol] + "octadecenoyl carnitine (C18:1Crn, n7)" [adipocyte_mitochondrion] | several | - | - | -
A_CRNOD9tm: octadecenoyl carnitine transport (C18:1Crn, n9) | L-Carnitine [adipocyte_mitochondrion] + "octadecenoyl carnitine (C18:1Crn, n9)" [adipocyte_cytosol] <-> L-Carnitine [adipocyte_cytosol] + "octadecenoyl carnitine (C18:1Crn, n9)" [adipocyte_mitochondrion] | several | - | - | -
A_CRNODD6tm: octadecadienoyl carnitine transferase (C18:2Crn, n6) | L-Carnitine [adipocyte_mitochondrion] + "octadecadienoyl carnitine (C18:2Crn, n-6)" [adipocyte_cytosol] <-> L-Carnitine [adipocyte_cytosol] + "octadecadienoyl carnitine (C18:2Crn, n-6)" [adipocyte_mitochondrion] | several | - | - | -
A_CRNODT3tm: octadecatrienoyl carnitine transferase (C18:3Crn, n3) | L-Carnitine [adipocyte_mitochondrion] + "octadecatrienoyl carnitine (C18:3Crn, n3)" [adipocyte_cytosol] <-> L-Carnitine [adipocyte_cytosol] + "octadecatrienoyl carnitine (C18:3Crn, n3)" [adipocyte_mitochondrion] | several | - | - | -
A_CRNOSR9tm: ocosatetraenoyl carnitine transport (C22:4Crn, n6) | L-Carnitine [adipocyte_mitochondrion] + "ocosatetraenoyl carnitine (C22:4Crn, n-6)" [adipocyte_cytosol] <-> L-Carnitine [adipocyte_cytosol] + "ocosatetraenoyl carnitine (C22:4Crn, n-6)" [adipocyte_mitochondrion] | several | - | - | -
A_CRNOTtm: octadecanoyl carnitine transport (C18:0Crn) | L-Carnitine [adipocyte_mitochondrion] + Stearoylcarnitine (C18:0Crn) [adipocyte_cytosol] <-> L-Carnitine [adipocyte_cytosol] + Stearoylcarnitine (C18:0Crn) [adipocyte_mitochondrion] | several | - | - | -
A_CRNPDTtm: pentadecanoyl carnitine transport (C15:0Crn) | L-Carnitine [adipocyte_mitochondrion] + pentadecanoylcarnitine (C15:0Crn) [adipocyte_cytosol] <-> L-Carnitine [adipocyte_cytosol] + pentadecanoylcarnitine (C15:0Crn) [adipocyte_mitochondrion] | several | - | - | -
A_CRNPPTtm: carnitine propionyltransferase | L-Carnitine [adipocyte_mitochondrion] + propionyl-carnitine [adipocyte_cytosol] <-> L-Carnitine [adipocyte_cytosol] + propionyl-carnitine [adipocyte_mitochondrion] | several | - | - | -
A_CRNPTtm: Palmitoylcarnitine shuttle (C16:0Crn), mitochondrial | L-Carnitine [adipocyte_mitochondrion] + L-Palmitoylcarnitine (C16:0Crn) [adipocyte_cytosol] <-> L-Carnitine [adipocyte_cytosol] + L-Palmitoylcarnitine (C16:0Crn) [adipocyte_mitochondrion] | several | - | - | -
A_CRNTD5tm: tetradecenoyl carnitine transport (C14:1Crn, n5) | L-Carnitine [adipocyte_mitochondrion] + "tetradecenoyl carnitine (C14:1Crn, n-5)" [adipocyte_cytosol] <-> L-Carnitine [adipocyte_cytosol] + "tetradecenoyl carnitine (C14:1Crn, n-5)" [adipocyte_mitochondrion] | several | - | - | -
A_CRNTTtm: tetradecanoyl carnitine transport (C14:0Crn) | L-Carnitine [adipocyte_mitochondrion] + tetradecanoylcarnitine (C14:0Crn) [adipocyte_cytosol] <-> L-Carnitine [adipocyte_cytosol] + tetradecanoylcarnitine (C14:0Crn) [adipocyte_mitochondrion] | several | - | - | -
A_CSNATtm: carnitine O-acetyltransferase | O-Acetylcarnitine [adipocyte_cytosol] + L-Carnitine [adipocyte_cytosol] <-> O-Acetylcarnitine [adipocyte_mitochondrion] + L-Carnitine [adipocyte_mitochondrion] | several | - | - | -
A_CYOO4m: cytochrome c oxidase (mitochondrial 4 protons/4 cyto) | 4 Ferrocytochrome c [adipocyte_mitochondrion] + 8 H+ [adipocyte_mitochondrion] + O2 [adipocyte_mitochondrion] -> 4 Ferricytochrome c [adipocyte_mitochondrion] + 4 H+ [adipocyte_cytosol] + 2 H2O [adipocyte_mitochondrion] | several | - | - | -
A_CYOR4m-ubq10: ubiquinol-6 cytochrome c reductase, Complex III | 2 Ferricytochrome c [adipocyte_mitochondrion] + 2 H+ [adipocyte_mitochondrion] + Ubiquinol-10 [adipocyte_mitochondrion] -> 2 Ferrocytochrome c [adipocyte_mitochondrion] + 4 H+ [adipocyte_cytosol] + Ubiquinone-10 [adipocyte_mitochondrion] | several | - | - | -
H_CRNCAR3tp: carnitine-propcarnitine carrier, peroxisomal | L-Carnitine [hepatocyte_cytosol] + propionyl-carnitine [hepatocyte_peroxisome] -> L-Carnitine [hepatocyte_peroxisome] + propionyl-carnitine [hepatocyte_cytosol] | several | - | - | -
H_CRNPPTtm: carnitine propionyltransferase | L-Carnitine [hepatocyte_mitochondrion] + propionyl-carnitine [hepatocyte_cytosol] <-> L-Carnitine [hepatocyte_cytosol] + propionyl-carnitine [hepatocyte_mitochondrion] | several | - | - | -
H_CRNDSH3tm: docosahexaenoyl carnitine transport (C22:6Crn, n3) | L-Carnitine [hepatocyte_mitochondrion] + "docosahexaenoyl carnitine (C22:6Crn, n-3)" [hepatocyte_cytosol] <-> L-Carnitine [hepatocyte_cytosol] + "docosahexaenoyl carnitine (C22:6Crn, n-3)" [hepatocyte_mitochondrion] | several | - | - | -
H_CRNDSP3tm: docosapentaenoyl carnitine transport (C22:5Crn, n3) | L-Carnitine [hepatocyte_mitochondrion] + "docosapentaenoyl carnitine (C22:5Crn, n-3)" [hepatocyte_cytosol] <-> L-Carnitine [hepatocyte_cytosol] + "docosapentaenoyl carnitine (C22:5Crn, n-3)" [hepatocyte_mitochondrion] | several | - | - | -
H_CRNDSP6tm: docosapentaenoyl carnitine transport (C22:5Crn, n6) | L-Carnitine [hepatocyte_mitochondrion] + "docosapentaenoyl carnitine (C22:5Crn, n-6)" [hepatocyte_cytosol] <-> L-Carnitine [hepatocyte_cytosol] + "docosapentaenoyl carnitine (C22:5Crn, n-6)" [hepatocyte_mitochondrion] | several | - | - | -
H_CRNDTtm: dodecanoyl carnitine transport (C12:0Crn) | L-Carnitine [hepatocyte_mitochondrion] + dodecanoylcarnitine (C12:0Crn) [hepatocyte_cytosol] <-> L-Carnitine [hepatocyte_cytosol] + dodecanoylcarnitine (C12:0Crn) [hepatocyte_mitochondrion] | several | - | - | -
H_CRNES9tm: eicosenoyl carnitine transport (C20:1Crn, n9) | L-Carnitine [hepatocyte_mitochondrion] + "eicosenoyl carnitine (C20:1Crn, n9)" [hepatocyte_cytosol] <-> L-Carnitine [hepatocyte_cytosol] + "eicosenoyl carnitine (C20:1Crn, n9)" [hepatocyte_mitochondrion] | several | - | - | -
H_CRNESP3tm: eicosatetraenoyl carnitine transport (C20:5Crn, n3) | L-Carnitine [hepatocyte_mitochondrion] + "eicosapentaenoyl carnitine (C20:5Crn, n-3)" [hepatocyte_cytosol] <-> L-Carnitine [hepatocyte_cytosol] + "eicosapentaenoyl carnitine (C20:5Crn, n-3)" [hepatocyte_mitochondrion] | several | - | - | -
H_CRNESR6tm: eicosatetraenoyl carnitine transport (C20:4Crn, n6) | L-Carnitine [hepatocyte_mitochondrion] + "eicosatetraenoyl carnitine (C20:4Crn, n-6)" [hepatocyte_cytosol] <-> L-Carnitine [hepatocyte_cytosol] + "eicosatetraenoyl carnitine (C20:4Crn, n-6)" [hepatocyte_mitochondrion] | several | - | - | -
H_CRNEST6tm: eicosatrienoyl carnitine transport (C20:3Crn, n6) | L-Carnitine [hepatocyte_mitochondrion] + "eicosatrienoyl carnitine (C20:3Crn, n-6)" [hepatocyte_cytosol] <-> L-Carnitine [hepatocyte_cytosol] + "eicosatrienoyl carnitine (C20:3Crn, n-6)" [hepatocyte_mitochondrion] | several | - | - | -
H_CRNEST9tm: eicosatrienoyl carnitine transport (C20:3Crn, n9) | L-Carnitine [hepatocyte_mitochondrion] + "eicosatrienoyl carnitine (C20:3Crn, n9)" [hepatocyte_cytosol] <-> L-Carnitine [hepatocyte_cytosol] + "eicosatrienoyl carnitine (C20:3Crn, n9)" [hepatocyte_mitochondrion] | several | - | - | -
H_CRNETtm: eicosanoyl carnitine transport (C20:0Crn) | L-Carnitine [hepatocyte_mitochondrion] + "eicosanoylcarnitine, C20:0crn" [hepatocyte_cytosol] <-> L-Carnitine [hepatocyte_cytosol] + "eicosanoylcarnitine, C20:0crn" [hepatocyte_mitochondrion] | several | - | - | -
H_CRNHD7tm: hexadecenoyl carnitine transprot (C16:1Crn, n7) | L-Carnitine [hepatocyte_mitochondrion] + "hexadecenoyl carnitine (C16:1Crn, n-7)" [hepatocyte_cytosol] <-> L-Carnitine [hepatocyte_cytosol] + "hexadecenoyl carnitine (C16:1Crn, n-7)" [hepatocyte_mitochondrion] | several | - | - | -
H_CRNHPDtm: pentadecanoyl carnitine transferase (C17:0CoA), mitochondrial | L-Carnitine [hepatocyte_mitochondrion] + heptadecanoyl carnitine (C17:0Crn) [hepatocyte_cytosol] <-> L-Carnitine [hepatocyte_cytosol] + heptadecanoyl carnitine (C17:0Crn) [hepatocyte_mitochondrion] | several | - | - | -
H_CRNOD9tm: octadecenoyl carnitine transport (C18:1Crn, n9) | L-Carnitine [hepatocyte_mitochondrion] + "octadecenoyl carnitine (C18:1Crn, n9)" [hepatocyte_cytosol] <-> L-Carnitine [hepatocyte_cytosol] + "octadecenoyl carnitine (C18:1Crn, n9)" [hepatocyte_mitochondrion] | several | - | - | -
H_CRNODD6tm: octadecadienoyl carnitine transferase (C18:2Crn, n6) | L-Carnitine [hepatocyte_mitochondrion] + "octadecadienoyl carnitine (C18:2Crn, n-6)" [hepatocyte_cytosol] <-> L-Carnitine [hepatocyte_cytosol] + "octadecadienoyl carnitine (C18:2Crn, n-6)" [hepatocyte_mitochondrion] | several | - | - | -
H_CRNODT3tm: octadecatrienoyl carnitine transferase (C18:3Crn, n3) | L-Carnitine [hepatocyte_mitochondrion] + "octadecatrienoyl carnitine (C18:3Crn, n3)" [hepatocyte_cytosol] <-> L-Carnitine [hepatocyte_cytosol] + "octadecatrienoyl carnitine (C18:3Crn, n3)" [hepatocyte_mitochondrion] | several | - | - | -
H_CRNODT6tm: octadecatrienoyl carnitine transferase (C18:3Crn, n6) | L-Carnitine [hepatocyte_mitochondrion] + "octadecatrienoyl carnitine (C18:3Crn, n6)" [hepatocyte_cytosol] <-> L-Carnitine [hepatocyte_cytosol] + "octadecatrienoyl carnitine (C18:3Crn, n6)" [hepatocyte_mitochondrion] | several | - | - | -
H_CRNOSR9tm: ocosatetraenoyl carnitine transport (C22:4Crn, n6) | L-Carnitine [hepatocyte_mitochondrion] + "ocosatetraenoyl carnitine (C22:4Crn, n-6)" [hepatocyte_cytosol] <-> L-Carnitine [hepatocyte_cytosol] + "ocosatetraenoyl carnitine (C22:4Crn, n-6)" [hepatocyte_mitochondrion] | several | - | - | -
H_CRNOTtm: octadecanoyl carnitine transport (C18:0Crn) | L-Carnitine [hepatocyte_mitochondrion] + Stearoylcarnitine (C18:0Crn) [hepatocyte_cytosol] <-> L-Carnitine [hepatocyte_cytosol] + Stearoylcarnitine (C18:0Crn) [hepatocyte_mitochondrion] | several | - | - | -
H_CRNPDTtm: pentadecanoyl carnitine transport (C15:0Crn) | L-Carnitine [hepatocyte_mitochondrion] + pentadecanoylcarnitine (C15:0Crn) [hepatocyte_cytosol] <-> L-Carnitine [hepatocyte_cytosol] + pentadecanoylcarnitine (C15:0Crn) [hepatocyte_mitochondrion] | several | - | - | -
H_CRNPTtm: Palmitoylcarnitine shuttle (C16:0Crn), mitochondrial | L-Carnitine [hepatocyte_mitochondrion] + L-Palmitoylcarnitine (C16:0Crn) [hepatocyte_cytosol] <-> L-Carnitine [hepatocyte_cytosol] + L-Palmitoylcarnitine (C16:0Crn) [hepatocyte_mitochondrion] | several | - | - | -
H_CRNTD7tm: tetradecenoyl carnitine transport (C14:1Crn, n7) | L-Carnitine [hepatocyte_mitochondrion] + "tetradecenoyl carnitine (C14:1Crn, n-7)" [hepatocyte_cytosol] <-> L-Carnitine [hepatocyte_cytosol] + "tetradecenoyl carnitine (C14:1Crn, n-7)" [hepatocyte_mitochondrion] | several | - | - | -
H_CRNTTtm: tetradecanoyl carnitine transport (C14:0Crn) | L-Carnitine [hepatocyte_mitochondrion] + tetradecanoylcarnitine (C14:0Crn) [hepatocyte_cytosol] <-> L-Carnitine [hepatocyte_cytosol] + tetradecanoylcarnitine (C14:0Crn) [hepatocyte_mitochondrion] | several | - | - | -
H_CSNATtm: carnitine O-acetyltransferase | O-Acetylcarnitine [hepatocyte_cytosol] + L-Carnitine [hepatocyte_cytosol] <-> O-Acetylcarnitine [hepatocyte_mitochondrion] + L-Carnitine [hepatocyte_mitochondrion] | several | - | - | -
M_CHSTEROLt2b: cholesterol efflux (ATP depedent), blood | ATP [myocyte_cytosol] + Cholesterol [myocyte_cytosol] + H2O [myocyte_cytosol] -> Cholesterol [blood] + ADP [myocyte_cytosol] + H+ [myocyte_cytosol] + Phosphate [myocyte_cytosol] | several | - | - | -
M_CHSTEROLtb: Cholesterol transport, blood | Cholesterol [blood] <-> Cholesterol [myocyte_cytosol] | several | - | - | -
M_CHSTEROLter: Cholesterol transport, endoplasmic reticulum | Cholesterol [myocyte_cytosol] <-> Cholesterol [myocyte_endoplasmic_reticulum] | several | - | - | -
T_CHSTEROLtbe: Cholesterol transport, blood | Cholesterol [blood] <-> Cholesterol [extrasystem] | several | - | - | -
M_CYOO4m: cytochrome c oxidase (mitochondrial 4 protons/4 cyto) | 4 Ferrocytochrome c [myocyte_mitochondrion] + 8 H+ [myocyte_mitochondrion] + O2 [myocyte_mitochondrion] -> 4 Ferricytochrome c [myocyte_mitochondrion] + 4 H+ [myocyte_cytosol] + 2 H2O [myocyte_mitochondrion] | several | - | - | -
M_CYOR4m-ubq10: ubiquinol-6 cytochrome c reductase, Complex III | 2 Ferricytochrome c [myocyte_mitochondrion] + 2 H+ [myocyte_mitochondrion] + Ubiquinol-10 [myocyte_mitochondrion] -> 2 Ferrocytochrome c [myocyte_mitochondrion] + 4 H+ [myocyte_cytosol] + Ubiquinone-10 [myocyte_mitochondrion] | several | - | - | -